Relations of Homo sapiens IGLV7-46 in Comparative Toxicogenomics Database, through Pathway Commons

IGLV7-46 is affected by perfluorooctanoic acid [PMID 36326898].